MNXR155500: Diacylglycerol acylhydrolase (16:1(9Z)/20:4(5Z,8Z,11Z,14Z))

Reaction: 1,2-Diacyl-sn-glycerol(16:1(9Z)/20:4(5Z,8Z,11Z,14Z)) (MNXM1091528) + H2O (WATER) = 1-acylglycerol (16:1(9Z)) (MNXM1093333) + (5Z,8Z,11Z,14Z)-eicosatetraenoate (MNXM1107770)
Not balanced or not checked.
Compounds:
- 1,2-Diacyl-sn-glycerol(16:1(9Z)/20:4(5Z,8Z,11Z,14Z)) (MNXM1091528; biggM:12dgr1619Z204n6)
- H2O (WATER; mnx:WATER), H2O, charge 0, SMILES [H]O[H]
- 1-acylglycerol (16:1(9Z)) (MNXM1093333; biggM:mag1619Z)
- (5Z,8Z,11Z,14Z)-eicosatetraenoate (MNXM1107770; chebi:32395), C20H31O2, charge -1, SMILES CCCCC/C=C\C/C=C\C/C=C\C/C=C\CCCC(=O)[O-]

The same reaction in each source database:
- BiGG DAGAH_HDE_ARA_c (Diacylglycerol acylhydrolase (16:1(9Z)/20:4(5Z,8Z,11Z,14Z))): H+ + Arachidonic acid + 1-acylglycerol (16:1(9Z)) = H2O H2O + 1,2-Diacyl-sn-glycerol(16:1(9Z)/20:4(5Z,8Z,11Z,14Z))
